MNXR99810: Beta-N-acetylglucosaminylglycopeptide beta-1,4-galactosyltransferase, Golgi

Reaction: 2 UDP + Keratan sulfate II biosynthesis, precursor 1 = Core4 + 2 UDP-alpha-D-galactose
Not balanced or not checked.
Compounds:
- UDP (MNXM1102128; chebi:58223), C9H11N2O12P2, charge -3, SMILES O=C1C=CN([C@@H]2O[C@H](COP(=O)([O-])OP(=O)([O-])[O-])[C@@H](O)[C@H]2O)C(=O)N1
- Keratan sulfate II biosynthesis, precursor 1 (MNXM12008; biggM:ksii_core4_pre1)
- Core4 (MNXM1104107; biggM:core4), C24H40N3O15*, charge 0, SMILES [*][C@H]1O[C@H](CO[C@@H]2O[C@H](CO)[C@@H](O)[C@H](O)[C@H]2NC(C)=O)[C@H](O)[C@H](O[C@@H]2O[C@H](CO)[C@@H](O)[C@H](O)[C@H]2NC(C)=O)[C@H]1NC(C)=O
- UDP-alpha-D-galactose (MNXM1104754; chebi:66914), C15H22N2O17P2, charge -2, SMILES O=C1C=CN([C@@H]2O[C@H](COP(=O)([O-])OP(=O)([O-])O[C@H]3O[C@H](CO)[C@H](O)[C@H](O)[C@H]3O)[C@@H](O)[C@H]2O)C(=O)N1

The same reaction in each source database:
- BiGG G14T18g (Beta-N-acetylglucosaminylglycopeptide beta-1,4-galactosyltransferase, Golgi): 2 H+ + Keratan sulfate II biosynthesis, precursor 1 + 2 UDP C9H11N2O12P2 = 2 UDPgalactose + Core4 g
